Reaction class: C1x-C2x:*-*:C2y+C8y-C2y+C2y; C1x-C2x:*-*:C8y+C8y-C2y+C8y; C8y-C1y:*-*:C1b+C8y+C8y-C1b+C1z+C2y; C8y-C1z:*-C1a:C1b+C8y+C8y-C1b+C1y+C2y; N2x-N1x:*-*:C2y+C2y-C2y+C2y; N4x-N2x:*-*:C8y+C8y-C2y+C2y
KEGG reaction class RC01778 (atom-type changes at the reaction centre, the different atoms and the matched atoms)

[Substrate-product pairs]
  Precorrin 2 / Precorrin 1

[Reactions]
  S-Adenosyl-L-methionine + Precorrin 1 <=> S-Adenosyl-L-homocysteine + Precorrin 2 (R07238)
